Pregnenolone
organism not stated, Comparative Toxicogenomics Database, MeSH D011284

Interactions in context:
- CYP11A1 protein affects the chemical synthesis of Pregnenolone (PMID 10888668, 16199348)
- CYP11A1 protein mutant form results in increased chemical synthesis of Pregnenolone (PMID 22585829)
- CYP11A1 protein results in increased chemical synthesis of Pregnenolone (PMID 11226075)
- [CYP11A1 protein results in increased metabolism of Cholesterol] which results in increased chemical synthesis of Pregnenolone (PMID 11502818)
- CYP17A1 protein results in increased metabolism of Pregnenolone (PMID 22285649)
- Pregnenolone binds to and results in increased activity of SIGMAR1 protein (PMID 12736327, 16132061)
